ModelSEED model template for microbial. Each reaction is followed by the functional roles that bring it into a model.

NADH + H+ + HMF <=> NAD + 2,5-Di(hydroxymethyl)furan (rxn21092; gapfilling)
H2O + O2 + HMF => H2O2 + H+ + 5-hydroxymethylfurfural-2-furoate (rxn23375; gapfilling)
O2 + 5-hydroxymethylfurfural-2-furoate => H2O2 + 5-formyl-2-furoate (rxn23376; gapfilling)
H2O + O2 + 5-formyl-2-furoate => H2O2 + H+ + 2,5-furan dicarboxylate (rxn23377; gapfilling)
H+ + 2,5-furan dicarboxylate => CO2 + 2-Furoate (rxn23378; gapfilling)
ATP + CoA + 2-Furoate <=> PPi + AMP + 2-Furoyl-CoA (rxn02140; conditional)
H2O + 2-oxoglutaryl-CoA => CoA + 2-Oxoglutarate + H+ (rxn23383; gapfilling)
NAD + furfuryl alcohol <=> NADH + H+ + Furfural (rxn23384; gapfilling)
H2O + O2 + Furfural => H2O2 + H+ + 2-Furoate (rxn23385; gapfilling)

Name of this pathway: Furfural degradation